Ortholog: developmental checkpoint coupling sporulation initiation to replication initiation
KEGG ortholog K06371
Symbol: sda

[Functional classification]
KEGG Orthology (KO) > Not Included in Pathway or Brite > Unclassified: signaling and cellular processes > Cell growth

[Genes in model organisms]
Bacillus subtilis subsp. subtilis 168: sda

[References]
Rowland SL et al. Structure and mechanism of action of Sda, an inhibitor of the histidine kinases that regulate initiation of sporulation in Bacillus subtilis. Mol Cell 13:689-701 (2004) doi:10.1016/S1097-2765(04)00084-X
